Pathway: 7,8-dihydroneopterin triphosphate biosynthesis
Organism: Hydrogenovibrio crunogenus (strain DSM 25203 / XCL-2) (Thiomicrospira crunogena)

Class: Cofactor biosynthesis

Sub-pathway: 7,8-dihydroneopterin triphosphate from GTP
Step 1 of 1: GTP cyclohydrolase FolE2, gene folE2 (Tcr_1875), UniProt Q31EF8, EC 3.5.4.16
  GTP + H2O = 7,8-dihydroneopterin 3'-triphosphate + formate + H(+) [RHEA:17473]
  Function: Converts GTP to 7,8-dihydroneopterin triphosphate.
  Evidence for the pathway: by sequence model
